Caption: At initial stage (Stage One) of colonization, CarSR is activated by sensing HD-5 to promote the expression of tcpP and almE. At late stage (Stage Two) of infection, CarSR is inactivated due to the decreased HD-5 concentration, which lead to the repression of virulence genes expression.
Paper: Vibrio cholerae senses human enteric α-defensin 5 through a CarSR two-component system to promote bacterial pathogenicity. Yutao Liu, et al. Commun Biol. 2022;5:559. PMC9178039, F7
Pathway figure: Graphic model of CarSR-mediated HD-5 signaling pathway in V. cholerae
